9,10-dihydro-9,10-dihydroxybenzo(a)pyrene
Homo sapiens, Comparative Toxicogenomics Database, MeSH C020738

9,10-dihydro-9,10-dihydroxybenzo(a)pyrene results in increased expression of mRNA:
- ABCB6, ABCC2, ADM, AKR1B1, AKR1B10, AKR1C1, AKR1C3, ANXA3, APOC1, AQP3, AREG, ATF3, CAVIN2, CCL20, CCN1, CDK5RAP2, CEMIP, CYP1A1, CYP24A1, DGKG, DUSP13B, DUSP6, EDN1, EGR1, ELF4, ERRFI1, FBXO25, GADD45B, GCLC, GCLM, GCNT3, GDF15, GLA, GPAT3, HMOX1, HSPA12A, ICAM1, IGFBP1, IL11, ITPR1, JAG1, JUN, JUNB, JUND, KLF6, LGALS3, LIF, LRP8, MAFG, MBL2, MBP, NFKBIA, NQO1, NR3C1, OSBPL10, OSGIN1, PALLD, PCSK5, PHLDA2, PIM1, RALGAPA2, RASD1, RELB, RGL1, RGMB, SASH1, SERPINA3, SERPINE1, SLC19A2, SLC2A8, SLC7A5, SQSTM1, SRXN1, ST3GAL6, STC2, TEX19, THBS1, TMCC1, TSKU, TXNRD1, UBD, UNKL, ZFP36 (PMID 26238291)

9,10-dihydro-9,10-dihydroxybenzo(a)pyrene results in decreased expression of mRNA:
- ADH6, BCL6, CHST15, CYP51A1, DKK1, ERBB2, FAXDC2, FGG, KIRREL2, KLB, LGALS2, LINC00261, PLPPR1, LRIG1, MNX1, MYO10, PAQR9, PCSK9, PEG10, REEP6, RGN, RHBDL2, SLCO2B1, SP5, SPTLC3, SYNE3, TMT1A (PMID 26238291)
